# Oxibendazole (USAN/INN)
KEGG drug D05293
Also called: Anthelcide EQ (TN)

Properties
* Formula: C12H15N3O3
* Exact mass: 249.1113
* Mol weight: 249.27

Efficacy
* Anthelmintic

Comment
* Benzimidazole derivative

Cross-references
* CAS: 20559-55-1
* PubChem: 47206996
* LigandBox: D05293
* NIKKAJI: J10.991F
